EC 3.1.3.8, 3-phytase (SABIO-RK enzyme)
Other names: phytase; myo-inositol-hexakisphosphate 3-phosphohydrolase; 1-phytase; phytate 1-phosphatase; phytate 6-phosphatase
Class: Hydrolases > Acting on ester bonds > Phosphoric monoester hydrolases

Reactions measured:
- H2O + myo-Inositol hexakisphosphate <-> Phosphate + D-myo-Inositol 1,2,4,5,6-pentakisphosphate